Organism: Homo sapiens

Receptors in cell-cell communication lists:
PTCH 1/2 / SMO: listed by Kirouac 2010

Ligand: Desert Hedgehog homolog (DHH)